Automatic matches of the figure's words to Homo sapiens gene names (unchecked): RBM24, POU2AF1, SERPINI1, KCNN2, BANK1, CIITA, CNTN2, NMU, LHX5, UNC93A, SSMEM1, BRS3, MPP3, RARB, GRM8, LIN7A, ADGRB1, GIPR, LY6G6D, CELSR2, ADGRB2, ACSS3, SLC6A3, SYT17, TDO2, AQP4, IGLC2, IGHG1, PDGFC, ONECUT1, APCS, TNFSF8, OLIG2, SLC44A5, SLC30A3, SYT9, NOBOX, INA, SV2C, SYT1, BDNF, CIDEA, MAPK8IP1, TNF, CD79B, POU5F1, SOX1, SKOR1, OCA2, RASGRF1, TBR1, TNFSF13, MMP3, PAX6, IRS1, EDN1, ARG1, NTRK1, MTCL3, DNAAF19, THBS1, RAB38, NEUROD1, PLA2G2A, NRIP2, H4C2, LYRM7, KCNK4, TNFAIP6, MGP, CXCL1, EPO, ZBTB7C, SIM2, FOXR2
Automatic matches of the figure's words to Mus musculus gene names (unchecked): Rbm24, Pou2af1, Serpini1, Kcnn2, Bank1, Gabrb2, Ciita, Cntn2, Nmu, Gabrb1, H2-Eb2, Lhx5, Unc93a, H2-T22, Gabrb3, H2-T7, Ssmem1, H2-T11-ps, H2-M1, Brs3, Mpp3, Rarb, Grm8, Naip1, Lin7a, Ang4, Adgrb1, Gipr, Gpr31b, Ly6g6d, Celsr2, Adgrb2, Acss3, Slc6a3, Syt17, Tdo2, Aqp4, Iglc2, Ighg1, Pdgfc, Onecut1, Apcs, Tnfsf8, Olig2, Slc44a5, Zscan4b, Slc30a3, Cd209a, Syt9, Nobox, Ina, Sprr2a1, Sv2c, Syt1, Bdnf, Cidea, Mapk8ip1, Tnf, Cd79b, Pou5f1, Gbp2b, Sox1, Skor1, Oca2, Rasgrf1, Tbr1, Tnfsf13, Mmp3, Saa, Pax6, Irs1, Edn1, Arg1, Ntrk1, Mtcl3, Ng, Dnaaf19, Thbs1, H3, Rab38, Neurod1, Pla2g2a, Nrip2, Fgf15, Gstp-ps, Acot3, H4c2, Lyrm7, Mmp2, Kcnk4, Tnfaip6, Serpina3c, Mmp25, Mgp, Cxcl1, Epo, Zbtb7c, Sim2, Foxr2, Noa

Caption: At E10, pregnant mice underwent intrauterine injection of 106 TCID50 units of Nigeria ZIKV or media (mock). Dams were euthanized at 48 hpi, placentas collected, and RNA extracted. mRNA libraries for NGS were prepared with Tecan Genomics Universal Plus mRNA Seq kit and sequenced with a 200 cycle (2×100bp) SP run on an Illumina NovaSeq 6000 and analyzed in Partek® Flow® (A) and QIAGEN Ingenuity Pathway Analysis (B-F). A Volcano Plot showing the 928 genes that were differentially expressed between ZIKV and mock placentas using cut-offs of p value ≤ 0.05 and fold change −2< or >2. Red indicates upregulation and green indicates downregulation; individual dots indicate individual genes (A). The top 5 networks associated with the 928 differentially expressed genes, were identified using Ingenuity Pathway Analysis. Red indicates significant upregulation and green indicates downregulation with the shade indicating the magnitude of the fold change (B).
Paper: Downregulation of transcriptional activity, increased inflammation, and damage in the placenta following in utero Zika virus infection is associated with adverse pregnancy outcomes. Patrick S. Creisher, et al. Front Virol. ;2:782906. PMC9104602, F5
Pathway figure: ZIKV infection downregulates host mRNA expression in the placenta, including genes associated with cellular function and development
